A compound

Properties:
  Formula: C28H46N7O17P3S
  Exact mass: 877.1884
  Mol weight: 877.69

Reactions:
  2,6-Dimethyl-5-methylene-3-oxo-heptanoyl-CoA + CoA <=> this compound + Propanoyl-CoA (R06414, EC 2.3.1.-)
  this compound + H2O <=> 3-Isopropyl-3-butenoic acid + CoA (R06415, EC 3.1.2.-)

Pathways:
  Pinene, camphor and geraniol degradation (map00907)

Classification:
  Lipids > FA  Fatty acyls > FA07 Fatty esters > FA0705 Fatty acyl CoAs

Name of this compound: 3-Isopropylbut-3-enoyl-CoA
KEGG compound C11949

Cross-references:
  PubChem: 14110
  ChEBI: 29483
  LIPIDMAPS: LMFA07050231
  J-GLOBAL: J2.777.905K
